PLA2G6 (phospholipase A2, group VI (cytosolic, calcium-independent))
Signalling relations curated in SPIKE. Organism: Homo sapiens.

- Upstream: GNA11 activates (+) PLA2G6 by glycosylation
- Downstream: PLA2G6 activates (+) PTGS1 by transcription regulation. Aenon coment: possibly indirect [Naor 2007, PMID 17138645]
- Downstream: PLA2G6 activates (+) PTGS2 by transcription regulation. Aenon coment: possibly indirect [Naor 2007, PMID 17138645]